4-deoxy-4-formamido-L-arabinose-phosphoundecaprenol deformylase
Rhea reaction RHEA:27734

Enzyme classification: EC 3.5.1.n3, 4-deoxy-4-formamido-L-arabinose-phosphoundecaprenol deformylase
Equation: 4-deoxy-4-formamido-alpha-L-arabinopyranosyl di-trans,octa-cis-undecaprenyl phosphate + H2O = 4-amino-4-deoxy-alpha-L-arabinopyranosyl di-trans,octa-cis-undecaprenyl phosphate + formate
Left side:
- 4-deoxy-4-formamido-alpha-L-arabinopyranosyl di-trans,octa-cis-undecaprenyl phosphate [4-deoxy-4-formamido-α-L-arabinopyranosyl ditrans,polycis-undecaprenyl phosphate(1−)]: CHEBI:58909; formula C61H99NO8P, charge -1; SMILES CC(C)=CCC/C(C)=C/CC/C(C)=C/CC/C(C)=C\CC/C(C)=C\CC/C(C)=C\CC/C(C)=C\CC/C(C)=C\CC/C(C)=C\CC/C(C)=C\CC/C(C)=C\COP(=O)([O-])O[C@@H]1OC[C@H](NC=O)[C@H](O)[C@H]1O
- H2O [water]: CHEBI:15377; formula H2O, charge 0; SMILES O
Right side:
- 4-amino-4-deoxy-alpha-L-arabinopyranosyl di-trans,octa-cis-undecaprenyl phosphate [4-amino-4-deoxy-α-L-arabinopyranosyl ditrans,polycis-undecaprenyl phosphate zwitterion]: CHEBI:60463; formula C60H100NO7P, charge 0; SMILES CC(C)=CCC/C(C)=C/CC/C(C)=C/CC/C(C)=C\CC/C(C)=C\CC/C(C)=C\CC/C(C)=C\CC/C(C)=C\CC/C(C)=C\CC/C(C)=C\CC/C(C)=C\COP(=O)([O-])O[C@@H]1OC[C@H]([NH3+])[C@H](O)[C@H]1O
- formate: CHEBI:15740; formula CHO2, charge -1; SMILES O=C[O-]
Reaction SMILES (left to right): CC(C)=CCC/C(C)=C/CC/C(C)=C/CC/C(C)=C\CC/C(C)=C\CC/C(C)=C\CC/C(C)=C\CC/C(C)=C\CC/C(C)=C\CC/C(C)=C\CC/C(C)=C\COP(=O)([O-])O[C@@H]1OC[C@H](NC=O)[C@H](O)[C@H]1O.[H]O[H]>>CC(C)=CCC/C(C)=C/CC/C(C)=C/CC/C(C)=C\CC/C(C)=C\CC/C(C)=C\CC/C(C)=C\CC/C(C)=C\CC/C(C)=C\CC/C(C)=C\CC/C(C)=C\COP(=O)([O-])O[C@@H]1OC[C@H]([NH3+])[C@H](O)[C@H]1O.[H]C(=O)[O-]
Status: approved, chemically balanced.
Cross-references: EcoCyc RXN0-5409; MetaCyc RXN0-5409; KEGG R07662

Enzymes curated in Swiss-Prot (72 proteins, 72 organisms):
- Escherichia coli (strain K12): arnD, Probable 4-deoxy-4-formamido-L-arabinose-phosphoundecaprenol deformylase ArnD (P76472; experimental; PMID:15695810)
- Aeromonas hydrophila subsp. hydrophila (strain ATCC 7966 / DSM 30187 / BCRC 13018 / CCUG 14551 / JCM 1027 / KCTC 2358 / NCIMB 9240 / NCTC 8049): arnD, Probable 4-deoxy-4-formamido-L-arabinose-phosphoundecaprenol deformylase ArnD (A0KGY5; by sequence model)
- Aeromonas salmonicida (strain A449): arnD, Probable 4-deoxy-4-formamido-L-arabinose-phosphoundecaprenol deformylase ArnD (A4SQX0; by sequence model)
- Enterobacter sp. (strain 638): arnD, Probable 4-deoxy-4-formamido-L-arabinose-phosphoundecaprenol deformylase ArnD (A4WAM2; by sequence model)
- Erwinia tasmaniensis (strain DSM 17950 / CFBP 7177 / CIP 109463 / NCPPB 4357 / Et1/99): arnD, Probable 4-deoxy-4-formamido-L-arabinose-phosphoundecaprenol deformylase ArnD (B2VBI8; by sequence model)
- Escherichia coli (strain 55989 / EAEC): arnD, Probable 4-deoxy-4-formamido-L-arabinose-phosphoundecaprenol deformylase ArnD (B7LAS1; by sequence model)
- Escherichia coli (strain ATCC 8739 / DSM 1576 / NBRC 3972 / NCIMB 8545 / WDCM 00012 / Crooks): arnD, Probable 4-deoxy-4-formamido-L-arabinose-phosphoundecaprenol deformylase ArnD (B1IXT1; by sequence model)
- Escherichia coli (strain K12 / DH10B): arnD, Probable 4-deoxy-4-formamido-L-arabinose-phosphoundecaprenol deformylase ArnD (B1X8W9; by sequence model)
- Escherichia coli (strain SE11): arnD, Probable 4-deoxy-4-formamido-L-arabinose-phosphoundecaprenol deformylase ArnD (B6I7J9; by sequence model)
- Escherichia coli (strain SMS-3-5 / SECEC): arnD, Probable 4-deoxy-4-formamido-L-arabinose-phosphoundecaprenol deformylase ArnD (B1LLL0; by sequence model)
- Escherichia coli (strain UTI89 / UPEC): arnD, Probable 4-deoxy-4-formamido-L-arabinose-phosphoundecaprenol deformylase ArnD (Q1R9F9; by sequence model)
- Escherichia coli O127:H6 (strain E2348/69 / EPEC): arnD, Probable 4-deoxy-4-formamido-L-arabinose-phosphoundecaprenol deformylase ArnD (B7UFR8; by sequence model)
- Escherichia coli O139:H28 (strain E24377A / ETEC): arnD, Probable 4-deoxy-4-formamido-L-arabinose-phosphoundecaprenol deformylase ArnD (A7ZP74; by sequence model)
- Escherichia coli O157:H7: arnD, Probable 4-deoxy-4-formamido-L-arabinose-phosphoundecaprenol deformylase ArnD (Q8XDZ2; by sequence model)
- Escherichia coli O157:H7 (strain EC4115 / EHEC): arnD, Probable 4-deoxy-4-formamido-L-arabinose-phosphoundecaprenol deformylase ArnD (B5YXP9; by sequence model)
- Escherichia coli O17:K52:H18 (strain UMN026 / ExPEC): arnD, Probable 4-deoxy-4-formamido-L-arabinose-phosphoundecaprenol deformylase ArnD (B7N5M1; by sequence model)
- Escherichia coli O1:K1 / APEC: arnD, Probable 4-deoxy-4-formamido-L-arabinose-phosphoundecaprenol deformylase ArnD (A1ADA8; by sequence model)
- Escherichia coli O45:K1 (strain S88 / ExPEC): arnD, Probable 4-deoxy-4-formamido-L-arabinose-phosphoundecaprenol deformylase ArnD (B7MG23; by sequence model)
- Escherichia coli O6:H1 (strain CFT073 / ATCC 700928 / UPEC): arnD, Probable 4-deoxy-4-formamido-L-arabinose-phosphoundecaprenol deformylase ArnD (Q8FFM0; by sequence model)
- Escherichia coli O6:K15:H31 (strain 536 / UPEC): arnD, Probable 4-deoxy-4-formamido-L-arabinose-phosphoundecaprenol deformylase ArnD (Q0TFI6; by sequence model)
- Escherichia coli O7:K1 (strain IAI39 / ExPEC): arnD, Probable 4-deoxy-4-formamido-L-arabinose-phosphoundecaprenol deformylase ArnD (B7NNT5; by sequence model)
- Escherichia coli O8 (strain IAI1): arnD, Probable 4-deoxy-4-formamido-L-arabinose-phosphoundecaprenol deformylase ArnD (B7M5T8; by sequence model)
- Escherichia coli O81 (strain ED1a): arnD, Probable 4-deoxy-4-formamido-L-arabinose-phosphoundecaprenol deformylase ArnD (B7MXT7; by sequence model)
- Escherichia coli O9:H4 (strain HS): arnD, Probable 4-deoxy-4-formamido-L-arabinose-phosphoundecaprenol deformylase ArnD (A8A2C3; by sequence model)
- Escherichia fergusonii (strain ATCC 35469 / DSM 13698 / CCUG 18766 / IAM 14443 / JCM 21226 / LMG 7866 / NBRC 102419 / NCTC 12128 / CDC 0568-73): arnD, Probable 4-deoxy-4-formamido-L-arabinose-phosphoundecaprenol deformylase ArnD (B7LM75; by sequence model)
- Klebsiella pneumoniae subsp. pneumoniae (strain ATCC 700721 / MGH 78578): arnD, Probable 4-deoxy-4-formamido-L-arabinose-phosphoundecaprenol deformylase ArnD (A6TF97; by sequence model)
- Klebsiella variicola (strain 342) (Klebsiella pneumoniae): arnD, Probable 4-deoxy-4-formamido-L-arabinose-phosphoundecaprenol deformylase ArnD (B5XTL0; by sequence model)
- Pectobacterium atrosepticum (strain SCRI 1043 / ATCC BAA-672) (Erwinia carotovora subsp. atroseptica): arnD, Probable 4-deoxy-4-formamido-L-arabinose-phosphoundecaprenol deformylase ArnD (Q6D2F2; by sequence model)
- Photorhabdus laumondii subsp. laumondii (strain DSM 15139 / CIP 105565 / TT01) (Photorhabdus luminescens subsp. laumondii): arnD, Probable 4-deoxy-4-formamido-L-arabinose-phosphoundecaprenol deformylase ArnD (Q7N3Q8; by sequence model)
- Proteus mirabilis (strain HI4320): arnD, Probable 4-deoxy-4-formamido-L-arabinose-phosphoundecaprenol deformylase ArnD (B4ETL8; by sequence model)
- Pseudomonas aeruginosa (strain ATCC 15692 / DSM 22644 / CIP 104116 / JCM 14847 / LMG 12228 / 1C / PRS 101 / PAO1): arnD, Probable 4-deoxy-4-formamido-L-arabinose-phosphoundecaprenol deformylase ArnD (Q9HY62; by sequence model)
- Pseudomonas aeruginosa (strain LESB58): arnD, Probable 4-deoxy-4-formamido-L-arabinose-phosphoundecaprenol deformylase ArnD (B7VBN1; by sequence model)
- Pseudomonas aeruginosa (strain UCBPP-PA14): arnD, Probable 4-deoxy-4-formamido-L-arabinose-phosphoundecaprenol deformylase ArnD (Q02R26; by sequence model)
- Pseudomonas fluorescens (strain ATCC BAA-477 / NRRL B-23932 / Pf-5): arnD, Probable 4-deoxy-4-formamido-L-arabinose-phosphoundecaprenol deformylase ArnD (Q4KC81; by sequence model)
- Pseudomonas fluorescens (strain Pf0-1): arnD, Probable 4-deoxy-4-formamido-L-arabinose-phosphoundecaprenol deformylase ArnD (Q3KCC0; by sequence model)
- Pseudomonas paraeruginosa (strain DSM 24068 / PA7) (Pseudomonas aeruginosa (strain PA7)): arnD, Probable 4-deoxy-4-formamido-L-arabinose-phosphoundecaprenol deformylase ArnD (A6V1N9; by sequence model)
- Pseudomonas savastanoi pv. phaseolicola (strain 1448A / Race 6) (Pseudomonas syringae pv. phaseolicola (strain 1448A / Race 6)): arnD, Probable 4-deoxy-4-formamido-L-arabinose-phosphoundecaprenol deformylase ArnD (Q48HZ0; by sequence model)
- Pseudomonas syringae pv. syringae (strain B728a): arnD, Probable 4-deoxy-4-formamido-L-arabinose-phosphoundecaprenol deformylase ArnD (Q4ZSZ1; by sequence model)
- Salmonella agona (strain SL483): arnD, Probable 4-deoxy-4-formamido-L-arabinose-phosphoundecaprenol deformylase ArnD (B5EZH9; by sequence model)
- Salmonella choleraesuis (strain SC-B67): arnD, Probable 4-deoxy-4-formamido-L-arabinose-phosphoundecaprenol deformylase ArnD (Q57M55; by sequence model)
- Salmonella dublin (strain CT_02021853): arnD, Probable 4-deoxy-4-formamido-L-arabinose-phosphoundecaprenol deformylase ArnD (B5FNU0; by sequence model)
- Salmonella enteritidis PT4 (strain P125109): arnD, Probable 4-deoxy-4-formamido-L-arabinose-phosphoundecaprenol deformylase ArnD (B5R273; by sequence model)
- Salmonella gallinarum (strain 287/91 / NCTC 13346): arnD, Probable 4-deoxy-4-formamido-L-arabinose-phosphoundecaprenol deformylase ArnD (B5RCC5; by sequence model)
- Salmonella heidelberg (strain SL476): arnD, Probable 4-deoxy-4-formamido-L-arabinose-phosphoundecaprenol deformylase ArnD (B4TBG7; by sequence model)
- Salmonella newport (strain SL254): arnD, Probable 4-deoxy-4-formamido-L-arabinose-phosphoundecaprenol deformylase ArnD (B4SYX2; by sequence model)
- Salmonella paratyphi A (strain AKU_12601): arnD, Probable 4-deoxy-4-formamido-L-arabinose-phosphoundecaprenol deformylase ArnD (B5BCP5; by sequence model)
- Salmonella paratyphi A (strain ATCC 9150 / SARB42): arnD, Probable 4-deoxy-4-formamido-L-arabinose-phosphoundecaprenol deformylase ArnD (Q5PNA7; by sequence model)
- Salmonella paratyphi B (strain ATCC BAA-1250 / SPB7): arnD, Probable 4-deoxy-4-formamido-L-arabinose-phosphoundecaprenol deformylase ArnD (A9N5B1; by sequence model)
- Salmonella paratyphi C (strain RKS4594): arnD, Probable 4-deoxy-4-formamido-L-arabinose-phosphoundecaprenol deformylase ArnD (C0Q068; by sequence model)
- Salmonella schwarzengrund (strain CVM19633): arnD, Probable 4-deoxy-4-formamido-L-arabinose-phosphoundecaprenol deformylase ArnD (B4TPI3; by sequence model)
- Salmonella typhi: arnD, Probable 4-deoxy-4-formamido-L-arabinose-phosphoundecaprenol deformylase ArnD (Q8Z539; by sequence model)
- Salmonella typhimurium (strain LT2 / SGSC1412 / ATCC 700720): arnD, Probable 4-deoxy-4-formamido-L-arabinose-phosphoundecaprenol deformylase ArnD (O52326; by sequence model)
- Serratia proteamaculans (strain 568): arnD, Probable 4-deoxy-4-formamido-L-arabinose-phosphoundecaprenol deformylase ArnD (A8GDR8; by sequence model)
- Shewanella sediminis (strain HAW-EB3): arnD, Probable 4-deoxy-4-formamido-L-arabinose-phosphoundecaprenol deformylase ArnD (A8FRR1; by sequence model)
- Shigella boydii serotype 18 (strain CDC 3083-94 / BS512): arnD, Probable 4-deoxy-4-formamido-L-arabinose-phosphoundecaprenol deformylase ArnD (B2TW39; by sequence model)
- Shigella boydii serotype 4 (strain Sb227): arnD, Probable 4-deoxy-4-formamido-L-arabinose-phosphoundecaprenol deformylase ArnD (Q31YK1; by sequence model)
- Shigella dysenteriae serotype 1 (strain Sd197): arnD, Probable 4-deoxy-4-formamido-L-arabinose-phosphoundecaprenol deformylase ArnD (Q32DT2; by sequence model)
- Shigella flexneri: arnD, Probable 4-deoxy-4-formamido-L-arabinose-phosphoundecaprenol deformylase ArnD (Q83KB7; by sequence model)
- Shigella flexneri serotype 5b (strain 8401): arnD, Probable 4-deoxy-4-formamido-L-arabinose-phosphoundecaprenol deformylase ArnD (Q0T2M7; by sequence model)
- Shigella sonnei (strain Ss046): arnD, Probable 4-deoxy-4-formamido-L-arabinose-phosphoundecaprenol deformylase ArnD (Q3YZV0; by sequence model)
- Sodalis glossinidius (strain morsitans): arnD, Probable 4-deoxy-4-formamido-L-arabinose-phosphoundecaprenol deformylase ArnD (Q2NRV8; by sequence model)
- Wigglesworthia glossinidia brevipalpis: arnD, Probable 4-deoxy-4-formamido-L-arabinose-phosphoundecaprenol deformylase ArnD (Q8D340; by sequence model)
- Yersinia enterocolitica serotype O:8 / biotype 1B (strain NCTC 13174 / 8081): arnD, Probable 4-deoxy-4-formamido-L-arabinose-phosphoundecaprenol deformylase ArnD (A1JPN1; by sequence model)
- Yersinia pestis: arnD, Probable 4-deoxy-4-formamido-L-arabinose-phosphoundecaprenol deformylase ArnD (Q7CIT9; by sequence model)
- Yersinia pestis (strain Pestoides F): arnD, Probable 4-deoxy-4-formamido-L-arabinose-phosphoundecaprenol deformylase ArnD (A4TIM5; by sequence model)
- Yersinia pestis bv. Antiqua (strain Angola): arnD, Probable 4-deoxy-4-formamido-L-arabinose-phosphoundecaprenol deformylase ArnD (A9R092; by sequence model)
- Yersinia pestis bv. Antiqua (strain Antiqua): arnD, Probable 4-deoxy-4-formamido-L-arabinose-phosphoundecaprenol deformylase ArnD (Q1C743; by sequence model)
- Yersinia pestis bv. Antiqua (strain Nepal516): arnD, Probable 4-deoxy-4-formamido-L-arabinose-phosphoundecaprenol deformylase ArnD (Q1CIH8; by sequence model)
- Yersinia pseudotuberculosis serotype I (strain IP32953): arnD, Probable 4-deoxy-4-formamido-L-arabinose-phosphoundecaprenol deformylase ArnD (Q7BF86; by sequence model)
- Yersinia pseudotuberculosis serotype IB (strain PB1/+): arnD, Probable 4-deoxy-4-formamido-L-arabinose-phosphoundecaprenol deformylase ArnD (B2K5L2; by sequence model)
- Yersinia pseudotuberculosis serotype O:1b (strain IP 31758): arnD, Probable 4-deoxy-4-formamido-L-arabinose-phosphoundecaprenol deformylase ArnD (A7FHH5; by sequence model)
- Yersinia pseudotuberculosis serotype O:3 (strain YPIII): arnD, Probable 4-deoxy-4-formamido-L-arabinose-phosphoundecaprenol deformylase ArnD (B1JJ31; by sequence model)

Literature: PMID:15695810, PMID:17928292
